Drug: Cefmenoxime (INN)
KEGG drug D07641

[Properties]
- Formula: C16H17N9O5S3
- Exact mass: 511.0515
- Mol weight: 511.57

[Efficacy]
- Antibacterial, Cell wall biosynthesis inhibitor

[Targets]
- penicillin binding protein

[Pathways of the targets]
- Peptidoglycan biosynthesis (ko00550)

[Interactions]
- Drug interaction

[Class]
- Antibacterial
- DG01710  beta-Lactam antibiotic
- DG01714  Cephalosporin skeleton group
- DG01488  Cephem
- DG01776  Third-generation cephalosporin
- DG01804  Oxyimino beta-lactam

[Classification]
- Anatomical Therapeutic Chemical (ATC) classification > J ANTIINFECTIVES FOR SYSTEMIC USE > J01 ANTIBACTERIALS FOR SYSTEMIC USE > J01D OTHER BETA-LACTAM ANTIBACTERIALS > J01DD Third-generation cephalosporins > J01DD05 Cefmenoxime
- Anatomical Therapeutic Chemical (ATC) classification > S SENSORY ORGANS > S01 OPHTHALMOLOGICALS > S01A ANTIINFECTIVES > S01AA Antibiotics > S01AA31 Cefmenoxime
- Anatomical Therapeutic Chemical (ATC) classification > S SENSORY ORGANS > S02 OTOLOGICALS > S02A ANTIINFECTIVES > S02AA Antiinfectives > S02AA18 Cefmenoxime
- Drug groups > Antibacterial > DG01710  beta-Lactam antibiotic > DG01714  Cephalosporin skeleton group > DG01488  Cephem > DG00574  Cefmenoxime
- Drug groups > Antibacterial > DG01776  Third-generation cephalosporin > DG00574  Cefmenoxime
- Drug groups > Antibacterial > DG01804  Oxyimino beta-lactam > DG00574  Cefmenoxime
- Antimicrobials > Antibacterials > Cell wall biosynthesis inhibitor, beta-lactam > Third-generation cephalosporin

[Comment]
- ATC code: J01DD05 S01AA31 S02AA18
- Chemical structure group: DG00574
- Product (DG00574): D01739<JP>

[Cross-references]
- CAS: 65085-01-0
- PubChem: 51091945
- LigandBox: D07641
- J-GLOBAL: J19.799H
